STE50 (STE50, UniProt P25344)

Organism: Saccharomyces cerevisiae S288C

Regulation
OPY2 activates (+) STE50
STE50 activates (+) Cell division control protein 42
STE50 activates (+) Serine/threonine-protein kinase STE11

Function
Adaptor protein for various signaling pathways; involved in mating response, invasive/filamentous growth, osmotolerance; acts as an adaptor that links G protein-associated Cdc42p-Ste20p complex to the effector Ste11p to modulate signal transduction. - Yeast Genome